One subsystem of Escherichia_coli_MG1655_HMOs (BioModels MODEL2405300001), a genome-scale metabolic model of Escherichia coli: 987 reactions and 596 genes (part 4 of 8).
The model assigns no subsystems; reactions are grouped by the KEGG pathway of their KEGG reaction, so a group may be only a fragment of its pathway.

371. Ferroxamine transport via ABC system (periplasm)
   ATP [cytosol] + Generic ferrioxamine-Fe-III [periplasm] + H2O [cytosol] -> ADP [cytosol] + Generic ferrioxamine-Fe-III [cytosol] + H+ [cytosol] + Phosphate [cytosol]
   Genes: NP_414693.1 or (NP_414693.1 and NP_414695.1) or (NP_414693.1 and NP_414694.1 and NP_414695.1)

372. FMN transporter, periplasm
   FMN C17H19N4O9P [cytosol] -> FMN C17H19N4O9P [periplasm]
   Genes: NP_416491.3

373. FMN transport, outer membrane
   FMN C17H19N4O9P [periplasm] <-> FMN C17H19N4O9P [extracellular space]
   Genes: NP_414776.1 or NP_415449.1 or NP_415895.1 or NP_416719.1

374. Formamide transport via diffusion extracellular to periplasm
   Formamide [extracellular space] <-> Formamide [periplasm]
   Genes: NP_414776.1 or NP_415895.1 or NP_416719.1 or YP_009518782.1

375. Transport of N-Formimidoyl-L-Glutamate
   N-Formimidoyl-L-glutamate [cytosol] <-> N-Formimidoyl-L-glutamate [extracellular space]

376. Formate transport via diffusion (extracellular to periplasm)
   Formate [extracellular space] <-> Formate [periplasm]
   Genes: NP_414776.1 or NP_415449.1 or NP_415895.1 or NP_416719.1 or NP_417096.1 or YP_009518782.1 or YP_026228.1

377. Formate dehydrogenase (quinone-8) (periplasm)
   Formate [periplasm] + 2 H+ [cytosol] + Ubiquinone-8 [cytosol] -> CO2 [periplasm] + H+ [periplasm] + Ubiquinol-8 [cytosol]
   Genes: (NP_415991.1 and NP_415992.1 and NP_415993.1) or (NP_415991.1 and NP_418328.1 and NP_418329.1) or (NP_418328.1 and NP_418329.1 and NP_418330.1)

378. Formate dehydrogenase (quinone-8) (periplasm), EC 1.2.2.1
   Formate [periplasm] + 2 H+ [cytosol] + Ubiquinone-8 [cytosol] -> CO2 [cytosol] + H+ [periplasm] + Ubiquinol-8 [cytosol]
   Genes: (NP_415992.1 and NP_415993.1) or (NP_418328.1 and NP_418329.1)

379. Formate transport via proton symport (uptake only, periplasm)
   Formate [periplasm] + H+ [periplasm] -> Formate [cytosol] + H+ [cytosol]
   Genes: NP_415424.1 or NP_416987.1

380. Formate transport via diffusion (cytoplasm to periplasm)
   Formate [cytosol] -> Formate [periplasm]
   Genes: NP_415424.1 or NP_416987.1

381. Oxalate:Formate antiporter (periplasm)
   Formate [cytosol] + Oxalate [periplasm] <-> Formate [periplasm] + Oxalate [cytosol]
   Genes: NP_418003.1

382. Fructoselysine transporter via diffusion (extracellular)
   Fructoselysine [extracellular space] <-> Fructoselysine [periplasm]
   Genes: NP_414776.1 or NP_415449.1 or NP_415895.1 or NP_416719.1 or YP_009518782.1

383. Fructoselysine transport via proton symport (periplasm)
   Fructoselysine [periplasm] + H+ [periplasm] -> Fructoselysine [cytosol] + H+ [cytosol]
   Genes: NP_417829.2

384. D-fructuronate transport via diffusion (extracellular)
   D-Fructuronate [extracellular space] <-> D-Fructuronate [periplasm]
   Genes: NP_414776.1 or NP_415449.1 or NP_415895.1 or NP_416719.1 or YP_009518782.1

385. D-fructuronate transport via proton symport, reversible (periplasm)
   D-Fructuronate [periplasm] + H+ [periplasm] -> D-Fructuronate [cytosol] + H+ [cytosol]
   Genes: NP_418741.1

386. D-fructose transport via PEP:Pyr PTS
   D-Fructose [extracellular space] + Phosphoenolpyruvate [cytosol] -> D-Fructose 1-phosphate [cytosol] + Pyruvate [cytosol]
   Genes: NP_416888.1 or NP_418336.1 or YP_026278.1 or (NP_416884.1 and NP_417671.1) or (NP_417673.1 and YP_026278.1) or (NP_418336.1 and YP_026278.1) or (NP_418384.1 and NP_418385.1) or (NP_417673.1 and NP_418336.1 and YP_026278.1)

387. Fructose transport via PEP:Pyr PTS (f6p generating)
   D-Fructose [extracellular space] + Phosphoenolpyruvate [cytosol] -> D-Fructose 6-phosphate [cytosol] + Pyruvate [cytosol]
   Genes: NP_416888.1 or NP_418335.4 or NP_418336.1

388. D-fructose transport via diffusion (extracellular to periplasm)
   D-Fructose [extracellular space] <-> D-Fructose [periplasm]
   Genes: NP_414776.1 or NP_415449.1 or NP_415895.1 or NP_416719.1 or YP_009518782.1

389. Fructose transport via PEP:Pyr PTS (f6p generating) (periplasm)
   D-Fructose [periplasm] + Phosphoenolpyruvate [cytosol] -> D-Fructose 6-phosphate [cytosol] + Pyruvate [cytosol]
   Genes: NP_416910.1 or (NP_416331.1 and NP_416332.1 and NP_416333.4 and NP_416910.1 and NP_416911.1)

390. D-fructose transport via PEP:Pyr PTS (periplasm)
   D-Fructose [periplasm] + Phosphoenolpyruvate [cytosol] -> D-Fructose 1-phosphate [cytosol] + Pyruvate [cytosol]
   Genes: NP_416910.1 or YP_026278.1 or (NP_416910.1 and NP_416911.1) or (NP_416672.1 and NP_416674.1 and NP_416910.1 and NP_416911.1)

391. L-fucose transport via diffusion (extracellular to periplasm)
   L-Fucose [extracellular space] <-> L-Fucose [periplasm]
   Genes: NP_414776.1 or NP_415449.1 or NP_415895.1 or NP_416719.1 or YP_009518782.1

392. L-fucose transport via proton symport (periplasm)
   L-Fucose [periplasm] + H+ [periplasm] -> L-Fucose [cytosol] + H+ [cytosol]
   Genes: NP_417281.1

393. Fumarate transport via diffusion (extracellular to periplasm)
   Fumarate [extracellular space] <-> Fumarate [periplasm]
   Genes: NP_414776.1 or NP_415449.1 or NP_415895.1 or NP_416719.1 or YP_009518782.1

394. Fumarate transport via proton symport (2 H) (periplasm)
   Fumarate [periplasm] + 2 H+ [periplasm] -> Fumarate [cytosol] + 2 H+ [cytosol]
   Genes: NP_417985.1

395. Fumarate transport via proton symport (3 H) (periplasm)
   Fumarate [periplasm] + 3 H+ [periplasm] -> Fumarate [cytosol] + 3 H+ [cytosol]
   Genes: NP_415154.1 or NP_418547.1 or NP_418561.1

396. D-glucose 1-phosphate transport via diffusion
   D-Glucose 1-phosphate [extracellular space] <-> D-Glucose 1-phosphate [periplasm]
   Genes: NP_414776.1 or NP_415449.1 or NP_415895.1 or NP_416719.1 or YP_009518782.1

397. Glycero-3-phosphocholine transport via diffusion (extracellular to periplasm)
   Sn-Glycero-3-phosphocholine [extracellular space] <-> Sn-Glycero-3-phosphocholine [periplasm]
   Genes: NP_414776.1 or NP_415449.1 or NP_415895.1 or NP_416719.1 or YP_009518782.1

398. Sn-glycerol-3-phosphocholine transport via ABC system (periplasm)
   ATP [cytosol] + Sn-Glycero-3-phosphocholine [periplasm] + H2O [cytosol] -> ADP [cytosol] + Sn-Glycero-3-phosphocholine [cytosol] + H+ [cytosol] + Phosphate [cytosol]
   Genes: NP_415827.1 or (NP_417909.1 and NP_417910.1) or (NP_414796.2 and NP_417908.1 and NP_417909.1 and NP_417910.1) or (NP_417907.2 and NP_417908.1 and NP_417909.1 and NP_417910.1)

399. Glycero-3-phosphoethanolamine transport via diffusion (extracellular to periplasm)
   Sn-Glycero-3-phosphoethanolamine [extracellular space] <-> Sn-Glycero-3-phosphoethanolamine [periplasm]
   Genes: NP_414776.1 or NP_415449.1 or NP_415895.1 or NP_416719.1 or YP_009518782.1

400. Sn-glycerol-3-phosphoethanolamine transport via ABC system (periplasm)
   ATP [cytosol] + Sn-Glycero-3-phosphoethanolamine [periplasm] + H2O [cytosol] -> ADP [cytosol] + Sn-Glycero-3-phosphoethanolamine [cytosol] + H+ [cytosol] + Phosphate [cytosol]
   Genes: NP_415827.1 or (NP_417909.1 and NP_417910.1) or (NP_414796.2 and NP_417908.1 and NP_417909.1 and NP_417910.1) or (NP_417907.2 and NP_417908.1 and NP_417909.1 and NP_417910.1)

401. Glycerophoglycerol transport via diffusion (extracellular to periplasm)
   Glycerophosphoglycerol [extracellular space] <-> Glycerophosphoglycerol [periplasm]
   Genes: NP_414776.1 or NP_415449.1 or NP_415895.1 or NP_416719.1 or YP_009518782.1

402. Sn-glycerol-3-phosphoglycerol transport via ABC system (periplasm)
   ATP [cytosol] + Glycerophosphoglycerol [periplasm] + H2O [cytosol] -> ADP [cytosol] + Glycerophosphoglycerol [cytosol] + H+ [cytosol] + Phosphate [cytosol]
   Genes: NP_415827.1 or (NP_417909.1 and NP_417910.1) or (NP_414796.2 and NP_417908.1 and NP_417909.1 and NP_417910.1) or (NP_417907.2 and NP_417908.1 and NP_417909.1 and NP_417910.1)

403. Glycero-3-phospho-1-inositol transport via diffusion (extracellular to periplasm)
   Sn-Glycero-3-phospho-1-inositol [extracellular space] <-> Sn-Glycero-3-phospho-1-inositol [periplasm]
   Genes: NP_414776.1 or NP_415449.1 or NP_415895.1 or NP_416719.1 or YP_009518782.1

404. Sn-glycerol-3-phosphoethanolamine transport via ABC system (periplasm)
   ATP [cytosol] + Sn-Glycero-3-phospho-1-inositol [periplasm] + H2O [cytosol] -> ADP [cytosol] + Sn-Glycero-3-phospho-1-inositol [cytosol] + H+ [cytosol] + Phosphate [cytosol]
   Genes: NP_415827.1 or (NP_417909.1 and NP_417910.1) or (NP_414796.2 and NP_417908.1 and NP_417909.1 and NP_417910.1) or (NP_417907.2 and NP_417908.1 and NP_417909.1 and NP_417910.1)

405. Glycerophosphserine transport via diffusion (extracellular to periplasm)
   Glycerophosphoserine [extracellular space] <-> Glycerophosphoserine [periplasm]
   Genes: NP_414776.1 or NP_415449.1 or NP_415895.1 or NP_416719.1 or YP_009518782.1

406. Sn-glycerol-3-phosphoserine transport via ABC system (periplasm)
   ATP [cytosol] + Glycerophosphoserine [periplasm] + H2O [cytosol] -> ADP [cytosol] + Glycerophosphoserine [cytosol] + H+ [cytosol] + Phosphate [cytosol]
   Genes: NP_415827.1 or (NP_417909.1 and NP_417910.1) or (NP_414796.2 and NP_417908.1 and NP_417909.1 and NP_417910.1) or (NP_417907.2 and NP_417908.1 and NP_417909.1 and NP_417910.1)

407. Glucose 6-phosphate transport via diffusion (extracellular to periplasm)
   D-Glucose 6-phosphate [extracellular space] <-> D-Glucose 6-phosphate [periplasm]
   Genes: NP_414776.1 or NP_415449.1 or NP_415895.1 or NP_416719.1 or YP_009518782.1

408. Glucose-6-phosphate transport via phosphate antiport (periplasm)
   D-Glucose 6-phosphate [periplasm] + 2 Phosphate [cytosol] -> D-Glucose 6-phosphate [cytosol] + 2 Phosphate [periplasm]
   Genes: NP_418122.1

409. D-galactose 1-phosphate transport via diffusion (extracellular to periplasm)
   Alpha-D-Galactose 1-phosphate [extracellular space] <-> Alpha-D-Galactose 1-phosphate [periplasm]
   Genes: NP_414776.1 or NP_415449.1 or NP_415895.1 or NP_416719.1 or YP_009518782.1

410. D Galactosamine transport transport via diffusion extracellular to periplasm
   D Galactosamine C6H13NO5 [extracellular space] <-> D Galactosamine C6H13NO5 [periplasm]
   Genes: NP_414776.1 or NP_415449.1 or NP_415895.1 or NP_416719.1

411. D Galactosamine transport via PEPPyr  periplasm
   D Galactosamine C6H13NO5 [periplasm] + Phosphoenolpyruvate [cytosol] -> D Galactosamine 6 phosphate C6H14NO8P [cytosol] + Pyruvate [cytosol]
   Genes: NP_414671.1 and NP_417608.1 and NP_417609.1

412. Beta D-galactose transport via diffusion (extracellular to periplasm)
   Beta D-Galactose [extracellular space] <-> Beta D-Galactose [periplasm]
   Genes: NP_414776.1 or NP_415449.1 or NP_415895.1 or NP_416719.1 or YP_009518782.1

413. L-galactonate transport via diffusion (extracellular to periplasm)
   L-Galactonate [extracellular space] <-> L-Galactonate [periplasm]
   Genes: NP_414776.1 or NP_415449.1 or NP_415895.1 or NP_416719.1 or YP_009518782.1

414. L-galactonate transport via proton symport (periplasm)
   L-Galactonate [periplasm] + H+ [periplasm] -> L-Galactonate [cytosol] + H+ [cytosol]
   Genes: NP_417255.1 or NP_418776.1

415. D-galactonate transport via diffusion (extracellular to periplasm)
   D-Galactonate [extracellular space] <-> D-Galactonate [periplasm]
   Genes: NP_414776.1 or NP_415449.1 or NP_415895.1 or NP_416719.1 or YP_009518782.1

416. D-galactonate transport via proton symport (periplasm)
   D-Galactonate [periplasm] + H+ [periplasm] -> D-Galactonate [cytosol] + H+ [cytosol]
   Genes: NP_418146.4

417. D-galactarte transport via diffusion (extracellular to periplasm)
   D-Galactarate [extracellular space] <-> D-Galactarate [periplasm]
   Genes: NP_414776.1 or NP_415449.1 or NP_415895.1 or NP_416719.1 or YP_009518782.1

418. D-galactarte transport via proton symport, reversible (periplasm)
   D-Galactarate [periplasm] + H+ [periplasm] -> D-Galactarate [cytosol] + H+ [cytosol]
   Genes: NP_416749.4 or NP_417269.1 or NP_417596.1

419. Galactitol transport via PEP:Pyr PTS
   Galactitol [extracellular space] + Phosphoenolpyruvate [cytosol] -> Galactitol 1-phosphate [cytosol] + Pyruvate [cytosol]
   Genes: NP_418724.1 or YP_026278.1 or YP_588476.1 or (NP_416884.1 and YP_588476.1) or (NP_418724.1 and YP_588476.1)

420. Galactitol transport via diffusion (extracellular to periplasm)
   Galactitol [extracellular space] <-> Galactitol [periplasm]
   Genes: NP_414776.1 or NP_415449.1 or NP_415895.1 or NP_416719.1 or YP_009518782.1

421. Galactitol transport via PEP:Pyr PTS (periplasm)
   Galactitol [periplasm] + Phosphoenolpyruvate [cytosol] -> Galactitol 1-phosphate [cytosol] + Pyruvate [cytosol]
   Genes: (NP_416910.1 and NP_416911.1 and NP_418724.1) or (NP_416596.1 and NP_416597.1 and NP_416910.1 and NP_416911.1) or (NP_416910.1 and NP_416911.1 and NP_418724.1 and YP_588476.1) or (NP_416596.1 and NP_416597.1 and NP_416910.1 and NP_416911.1 and NP_418724.1)

422. D-galacturonate transport via diffusion (extracellular to periplasm)
   D-Galacturonate [extracellular space] <-> D-Galacturonate [periplasm]
   Genes: NP_414776.1 or NP_415449.1 or NP_415895.1 or NP_416719.1 or NP_417096.1 or YP_009518782.1 or YP_026228.1

423. D-galacturonate transport via proton symport, reversible (periplasm)
   D-Galacturonate [periplasm] + H+ [periplasm] -> D-Galacturonate [cytosol] + H+ [cytosol]
   Genes: NP_415366.1 or NP_417564.2

424. D galactose transport in via proton symport
   D-Galactose [extracellular space] + H+ [extracellular space] -> D-Galactose [cytosol] + H+ [cytosol]
   Genes: NP_414587.1

425. GALt2_3
   Beta D-Galactose [extracellular space] + H+ [extracellular space] -> Beta D-Galactose [cytosol] + H+ [cytosol]

426. D-galactose transport via diffusion (extracellular to periplasm)
   D-Galactose [extracellular space] <-> D-Galactose [periplasm]
   Genes: NP_414776.1 or NP_415449.1 or NP_415895.1 or NP_416719.1 or YP_009518782.1

427. D-galactose transport via ABC system (periplasm), EC 3.6.3.17
   ATP [cytosol] + D-Galactose [periplasm] + H2O [cytosol] -> ADP [cytosol] + D-Galactose [cytosol] + H+ [cytosol] + Phosphate [cytosol]
   Genes: NP_416654.1 or (NP_416653.1 and NP_416655.1) or (NP_418651.3 and YP_026286.1) or (NP_416653.1 and NP_416654.1 and NP_416655.1) or (NP_418648.1 and NP_418651.3 and NP_418652.2) or (NP_418648.1 and NP_418651.3 and NP_418652.2 and YP_026286.1)

428. D-galactose transport in via proton symport (periplasm)
   D-Galactose [periplasm] + H+ [periplasm] -> D-Galactose [cytosol] + H+ [cytosol]
   Genes: NP_417418.1

429. D-glucosamine 6-phosphate transport via diffusion (extracellular to periplasm)
   D-Glucosamine 6-phosphate [extracellular space] <-> D-Glucosamine 6-phosphate [periplasm]
   Genes: NP_414776.1 or NP_415449.1 or NP_415895.1 or NP_416719.1 or YP_009518782.1

430. D-Glucosamine 6-phosphate transport via phosphate antiport (periplasm)
   D-Glucosamine 6-phosphate [periplasm] + 2 Phosphate [cytosol] -> D-Glucosamine 6-phosphate [cytosol] + 2 Phosphate [periplasm]
   Genes: NP_418122.1

431. D-glucosamine transport via PEP:Pyr PTS
   D-Glucosamine [extracellular space] + Phosphoenolpyruvate [cytosol] -> D-Glucosamine 6-phosphate [cytosol] + Pyruvate [cytosol]
   Genes: NP_416884.1 or (NP_417673.1 and YP_026278.1)

432. D-glucosamine transport via diffusion (extracellular to periplasm)
   D-Glucosamine [extracellular space] <-> D-Glucosamine [periplasm]
   Genes: NP_414776.1 or NP_415449.1 or NP_415895.1 or NP_416719.1 or YP_009518782.1

433. D-glucosamine transport via PEP:Pyr PTS (periplasm)
   D-Glucosamine [periplasm] + Phosphoenolpyruvate [cytosol] -> D-Glucosamine 6-phosphate [cytosol] + Pyruvate [cytosol]
   Genes: NP_416910.1 or (NP_416331.1 and NP_416332.1 and NP_416333.4 and NP_416910.1 and NP_416911.1)

434. Gamma butyrobetaine transport in via ABC system
   ATP [cytosol] + Gamma-butyrobetaine [extracellular space] + H2O [cytosol] -> ADP [cytosol] + Gamma-butyrobetaine [cytosol] + H+ [cytosol] + Phosphate [cytosol]
   Genes: NP_414669.1

435. GDP transport via diffusion (extracellular to periplasm)
   GDP [extracellular space] <-> GDP [periplasm]
   Genes: NP_414776.1 or NP_415449.1 or NP_415895.1 or NP_416719.1 or YP_009518782.1

436. D-gluconate transport via proton symport, reversible
   D-Gluconate [extracellular space] + H+ [extracellular space] -> D-Gluconate [cytosol] + H+ [cytosol]
   Genes: NP_416866.1 or NP_418716.1

437. D-gluconate transport via diffusion (extracellular to periplasm)
   D-Gluconate [extracellular space] <-> D-Gluconate [periplasm]
   Genes: NP_414776.1 or NP_415449.1 or NP_415895.1 or NP_416719.1 or YP_009518782.1

438. D-gluconate transport via proton symport, reversible (periplasm)
   D-Gluconate [periplasm] + H+ [periplasm] -> D-Gluconate [cytosol] + H+ [cytosol]
   Genes: NP_416866.1 or NP_418686.1 or NP_418741.1 or YP_026217.1 or YP_026221.1

439. D-glucarate transport via diffusion (extracellular to periplasm)
   D-Glucarate [extracellular space] <-> D-Glucarate [periplasm]
   Genes: NP_414776.1 or NP_415449.1 or NP_415895.1 or NP_416719.1 or YP_009518782.1

440. D-glucarate transport via proton symport, reversible (periplasm)
   D-Glucarate [periplasm] + H+ [periplasm] -> D-Glucarate [cytosol] + H+ [cytosol]
   Genes: NP_416749.4 or NP_417269.1 or NP_417596.1

441. D-glucuronate 1-phosphate transport via diffusion (extracellular to periplasm)
   D-Glucuronate 1-phosphate [extracellular space] <-> D-Glucuronate 1-phosphate [periplasm]
   Genes: NP_414776.1 or NP_415449.1 or NP_415895.1 or NP_416719.1 or YP_009518782.1

442. D-glucuronate transport via proton symport, reversible
   D-Glucuronate [extracellular space] + H+ [extracellular space] -> D-Glucuronate [cytosol] + H+ [cytosol]
   Genes: NP_417255.1

443. D-glucuronat transport via diffusion (extracellular to periplasm)
   D-Glucuronate [extracellular space] <-> D-Glucuronate [periplasm]
   Genes: NP_414776.1 or NP_415449.1 or NP_415895.1 or NP_416719.1 or NP_417096.1 or YP_009518782.1 or YP_026228.1

444. D-glucuronate transport via proton symport, reversible (periplasm)
   D-Glucuronate [periplasm] + H+ [periplasm] -> D-Glucuronate [cytosol] + H+ [cytosol]
   Genes: NP_415366.1 or NP_417564.2 or NP_418345.2

445. D-glucose transport via ABC system, EC 3.6.3.17
   ATP [cytosol] + D-Glucose [extracellular space] + H2O [cytosol] -> ADP [cytosol] + D-Glucose [cytosol] + H+ [cytosol] + Phosphate [cytosol]
   Genes: NP_415827.1 or (NP_415827.1 and NP_415828.1)

446. D-glucose transport via PEP:Pyr PTS
   D-Glucose [extracellular space] + Phosphoenolpyruvate [cytosol] -> D-Glucose 6-phosphate [cytosol] + Pyruvate [cytosol]
   Genes: NP_416884.1 or YP_026278.1 or (NP_417673.1 and YP_026278.1)

447. Glucose transport via diffusion (extracellular to periplasm)
   D-Glucose [extracellular space] <-> D-Glucose [periplasm]
   Genes: NP_414776.1 or NP_415449.1 or NP_415895.1 or NP_416719.1

448. Glucose dehydrogenase (ubiquinone-8 as acceptor) (periplasm)
   D-Glucose [periplasm] + H2O [periplasm] + Ubiquinone-8 [cytosol] -> D-Gluconate [periplasm] + H+ [periplasm] + Ubiquinol-8 [cytosol]
   Genes: NP_414666.1 or NP_415358.1 or NP_418714.1

449. D-glucose transport via ABC system (periplasm), EC 3.6.3.17
   ATP [cytosol] + D-Glucose [periplasm] + H2O [cytosol] -> ADP [cytosol] + D-Glucose [cytosol] + H+ [cytosol] + Phosphate [cytosol]
   Genes: NP_416654.1 or (NP_416653.1 and NP_416655.1) or (NP_416653.1 and NP_416654.1 and NP_416655.1)

450. D-glucose transport via PEP:Pyr PTS (periplasm)
   D-Glucose [periplasm] + Phosphoenolpyruvate [cytosol] -> D-Glucose 6-phosphate [cytosol] + Pyruvate [cytosol]
   Genes: NP_416910.1 or (NP_416910.1 and NP_416912.1) or (NP_415619.1 and NP_416910.1 and NP_416912.1) or (NP_416910.1 and NP_416911.1 and NP_416912.1) or (NP_415619.1 and NP_416910.1 and NP_416911.1 and NP_416912.1) or (NP_416138.1 and NP_416910.1 and NP_416911.1 and NP_416912.1) or (NP_416331.1 and NP_416332.1 and NP_416333.4 and NP_416910.1 and NP_416911.1)

451. D-glucose transport in via proton symport (periplasm)
   D-Glucose [periplasm] + H+ [periplasm] -> D-Glucose [cytosol] + H+ [cytosol]
   Genes: NP_417418.1

452. L-glutamine transport via diffusion (extracellular to periplasm)
   L-Glutamine [extracellular space] <-> L-Glutamine [periplasm]
   Genes: NP_414776.1 or NP_415449.1 or NP_415895.1 or NP_416719.1 or YP_009518782.1

453. L-glutamine transport via ABC system (periplasm), EC 3.6.3.21
   ATP [cytosol] + L-Glutamine [periplasm] + H2O [cytosol] -> ADP [cytosol] + L-Glutamine [cytosol] + H+ [cytosol] + Phosphate [cytosol]
   Genes: NP_415330.1 and NP_415331.1 and NP_415332.1

454. Na+/glutamate symport
   L-Glutamate [extracellular space] + Sodium [extracellular space] -> L-Glutamate [cytosol] + Sodium [cytosol]
   Genes: NP_416243.1

455. L-glutamate transport via diffusion (extracellular to periplasm)
   L-Glutamate [extracellular space] <-> L-Glutamate [periplasm]
   Genes: NP_414776.1 or NP_415449.1 or NP_415895.1 or NP_416719.1 or YP_009518782.1

456. L-glutamate transport via ABC system (periplasm), EC 3.6.3.21
   ATP [cytosol] + L-Glutamate [periplasm] + H2O [cytosol] -> ADP [cytosol] + L-Glutamate [cytosol] + H+ [cytosol] + Phosphate [cytosol]
   Genes: (NP_415186.1 and NP_415187.1 and NP_415188.1) or (NP_417736.2 and NP_417737.1 and YP_026209.1) or (NP_415185.1 and NP_415186.1 and NP_415187.1 and NP_415188.1)

457. L-glutamate transport via proton symport, reversible (periplasm)
   L-Glutamate [periplasm] + H+ [periplasm] -> L-Glutamate [cytosol] + H+ [cytosol]
   Genes: NP_418501.1

458. Na+/glutamate symport (periplasm)
   L-Glutamate [periplasm] + Sodium [periplasm] -> L-Glutamate [cytosol] + Sodium [cytosol]
   Genes: NP_418110.1

459. Glycerol 3 phosphate transport in via proton symport
   Glycerol 3-phosphate [extracellular space] + H+ [extracellular space] -> Glycerol 3-phosphate [cytosol] + H+ [cytosol]
   Genes: NP_418123.2

460. Glyceraldehyde facilitated diffusion
   D-Glyceraldehyde [extracellular space] <-> D-Glyceraldehyde [cytosol]
   Genes: NP_417248.1

461. Glyceraldehyde facilitated diffusion (periplasm)
   D-Glyceraldehyde [periplasm] <-> D-Glyceraldehyde [cytosol]
   Genes: NP_418362.1

462. Glyceraldehyde transport via diffusion (extracellular to periplasm)
   D-Glyceraldehyde [extracellular space] <-> D-Glyceraldehyde [periplasm]
   Genes: NP_414776.1 or NP_415449.1 or NP_415895.1 or NP_416719.1 or YP_009518782.1

463. Glycine betaine transport via ABC system
   ATP [cytosol] + Glycine betaine [extracellular space] + H2O [cytosol] -> ADP [cytosol] + Glycine betaine [cytosol] + H+ [cytosol] + Phosphate [cytosol]
   Genes: NP_414669.1 or NP_415023.1 or (NP_415023.1 and YP_026225.1)

464. Glycine betaine transport via proton antiport (periplasm)
   Glycine betaine [cytosol] + H+ [periplasm] -> Glycine betaine [periplasm] + H+ [cytosol]
   Genes: NP_415075.1

465. Glycine betaine transport via ABC system (periplasm)
   ATP [cytosol] + Glycine betaine [periplasm] + H2O [cytosol] -> ADP [cytosol] + Glycine betaine [cytosol] + H+ [cytosol] + Phosphate [cytosol]
   Genes: (NP_416632.1 and NP_416633.1 and NP_416634.1) or (NP_417163.1 and NP_417164.1 and NP_417165.1) or (NP_416632.1 and NP_416633.1 and NP_416634.1 and NP_416635.1)

466. Glycine betaine transport via proton symport (periplasm)
   Glycine betaine [periplasm] + H+ [periplasm] -> Glycine betaine [cytosol] + H+ [cytosol]
   Genes: NP_416315.1 or NP_418535.1

467. Glycine betaine transport via diffusion (extracellular to periplasm)
   Glycine betaine [extracellular space] <-> Glycine betaine [periplasm]
   Genes: NP_414776.1 or NP_415449.1 or NP_415895.1 or NP_416719.1 or YP_009518782.1

468. Glycerol-2-phosphate transport via diffusion (extracellular to periplasm)
   Glycerol 2-phosphate [extracellular space] <-> Glycerol 2-phosphate [periplasm]
   Genes: NP_414776.1 or NP_415449.1 or NP_415895.1 or NP_416719.1 or YP_009518782.1

469. Sn-Glycerol 2-phosphate transport via ABC system (periplasm)
   ATP [cytosol] + Glycerol 2-phosphate [periplasm] + H2O [cytosol] -> ADP [cytosol] + Glycerol 2-phosphate [cytosol] + H+ [cytosol] + Phosphate [cytosol]
   Genes: NP_417907.2 and NP_417908.1 and NP_417909.1 and NP_417910.1

470. Sn-Glycerol 3-phosphate transport via ABC system, EC 3.6.3.20
   ATP [cytosol] + Glycerol 3-phosphate [extracellular space] + H2O [cytosol] -> ADP [cytosol] + Glycerol 3-phosphate [cytosol] + H+ [cytosol] + Phosphate [cytosol]
   Genes: NP_415827.1

471. Glycerol-3-phosphate : phosphate antiporter
   Glycerol 3-phosphate [extracellular space] + Phosphate [cytosol] -> Glycerol 3-phosphate [cytosol] + Phosphate [extracellular space]
   Genes: NP_417255.1 or NP_418123.2

472. Glycerol-3-phosphate transport via diffusion (extracellular to periplasm)
   Glycerol 3-phosphate [extracellular space] <-> Glycerol 3-phosphate [periplasm]
   Genes: NP_414776.1 or NP_415449.1 or NP_415895.1 or NP_416719.1 or YP_009518782.1

473. Sn-Glycerol 3-phosphate transport via ABC system (periplasm), EC 3.6.3.20
   ATP [cytosol] + Glycerol 3-phosphate [periplasm] + H2O [cytosol] -> ADP [cytosol] + Glycerol 3-phosphate [cytosol] + H+ [cytosol] + Phosphate [cytosol]
   Genes: NP_415827.1 or (NP_417909.1 and NP_417910.1) or (NP_414796.2 and NP_417908.1 and NP_417909.1 and NP_417910.1) or (NP_417907.2 and NP_417908.1 and NP_417909.1 and NP_417910.1)

474. Glycerol-3-phosphate : phosphate antiporter (periplasm)
   Glycerol 3-phosphate [periplasm] + Phosphate [cytosol] -> Glycerol 3-phosphate [cytosol] + Phosphate [periplasm]
   Genes: NP_416743.1

475. D-glycerate transport via diffusion (extracellular to periplasm)
   (R)-Glycerate [extracellular space] <-> (R)-Glycerate [periplasm]
   Genes: NP_414776.1 or NP_415449.1 or NP_415895.1 or NP_416719.1 or YP_009518782.1

476. D-glycerate transport via proton symport, reversible (periplasm)
   (R)-Glycerate [periplasm] + H+ [periplasm] -> (R)-Glycerate [cytosol] + H+ [cytosol]
   Genes: NP_417269.1 or NP_417596.1

477. Glycolate transport via diffusion (extracellular to periplasm)
   Glycolate [extracellular space] <-> Glycolate [periplasm]
   Genes: NP_414776.1 or NP_415449.1 or NP_415895.1 or NP_416719.1 or YP_009518782.1

478. Glycolate transport via proton symport, reversible (periplasm)
   Glycolate [periplasm] + H+ [periplasm] -> Glycolate [cytosol] + H+ [cytosol]
   Genes: NP_417449.1 or NP_418060.1

479. Glycolate transport via sodium symport (periplasm)
   Glycolate [periplasm] + Sodium [periplasm] -> Glycolate [cytosol] + Sodium [cytosol]
   Genes: NP_418491.1

480. Glycerol transport via channel
   Glycerol [cytosol] <-> Glycerol [extracellular space]
   Genes: NP_417248.1

481. Glycerol transport via diffusion (extracellular to periplasm)
   Glycerol [extracellular space] <-> Glycerol [periplasm]
   Genes: NP_414776.1 or NP_415449.1 or NP_415895.1 or NP_416719.1 or NP_417096.1 or YP_009518782.1 or YP_026228.1

482. Glycerol transport via channel (periplasm)
   Glycerol [cytosol] <-> Glycerol [periplasm]
   Genes: NP_418362.1 (can also be spontaneous)

483. Glycine transport via diffusion (extracellular to periplasm)
   Glycine [extracellular space] <-> Glycine [periplasm]
   Genes: NP_414776.1 or NP_415449.1 or NP_415895.1 or NP_416719.1 or YP_009518782.1

484. Glycine transport via ABC system
   ATP [cytosol] + Glycine [periplasm] + H2O [cytosol] -> ADP [cytosol] + Glycine [cytosol] + H+ [cytosol] + Phosphate [cytosol]
   Genes: NP_417736.2 and NP_417737.1 and YP_026209.1

485. Glycine transport via facillitated diffusion
   Glycine [cytosol] <-> Glycine [periplasm]
   Genes: NP_418362.1

486. Glycine transport in via proton symport (periplasm)
   Glycine [periplasm] + H+ [periplasm] -> Glycine [cytosol] + H+ [cytosol]
   Genes: NP_416315.1 or NP_418629.1 or YP_026258.1

487. Glycine transport in via sodium symport (periplasm)
   Glycine [periplasm] + Sodium [periplasm] -> Glycine [cytosol] + Sodium [cytosol]
   Genes: NP_414548.1

488. GMP transport via diffusion (extracellular to periplasm)
   GMP [extracellular space] <-> GMP [periplasm]
   Genes: NP_414776.1 or NP_415449.1 or NP_415895.1 or NP_416719.1 or YP_009518782.1

489. Guanosine transport via diffusion (extracellular to periplasm)
   Guanosine [extracellular space] <-> Guanosine [periplasm]
   Genes: NP_414776.1 or NP_415449.1 or NP_415895.1 or NP_416719.1 or YP_009518782.1

Subsystem: Transport reactions